Benzoxazinoid biosynthesis in Geobacillus icigianus
Subsystem of Kulyashov2020 - Genome-Scale Metabolic Model for Geobacillus icigianus (BioModels BIOMD0000001091), a genome-scale metabolic model of Geobacillus icigianus. It holds 1 reaction and 3 genes.
The model assigns no subsystems; reactions are grouped by the KEGG pathway of their KEGG reaction, so a group may be only a fragment of its pathway.

- Indoleglycerol phosphate ⇌ Glyceraldehyde3-phosphate + indol in the cytosol. (1S,2R)-1-C-(indol-3-yl)glycerol 3-phosphate D-glyceraldehyde-3-phosphate-lyase (EC 4.1.2.8, 4.2.1.20), encoded by (EP10_12375 and EP10_12370) or EP10_09510.